Cadmium Chloride (part 14 of 32)
Homo sapiens, Comparative Toxicogenomics Database, MeSH D019256

- [Cadmium Chloride results in increased abundance of Cadmium] which results in increased expression of ITPRID2 mRNA (PMID 35301059)
- [Cadmium Chloride results in increased abundance of Cadmium] which results in increased expression of ITSN1 mRNA (PMID 35301059)
- [Cadmium Chloride results in increased abundance of Cadmium] which results in increased expression of IVD mRNA (PMID 35301059)
- [Cadmium Chloride results in increased abundance of Cadmium] which results in increased expression of IVNS1ABP mRNA (PMID 35301059)
- [Cadmium Chloride results in increased abundance of Cadmium] which results in increased expression of JADE1 mRNA (PMID 35301059)
- JAG1 mutant form inhibits the reaction [Cadmium Chloride results in increased cleavage of NOTCH1 protein] (PMID 25118938)
- JAG2 mutant form inhibits the reaction [Cadmium Chloride results in increased cleavage of NOTCH1 protein] (PMID 25118938)
- [Cadmium Chloride results in increased abundance of Cadmium] which results in increased expression of JAGN1 mRNA (PMID 35301059)
- [Cadmium Chloride results in increased abundance of Cadmium] which results in decreased expression of JAZF1 mRNA (PMID 35301059)
- [Cadmium Chloride results in increased abundance of Cadmium] which results in decreased expression of JMJD1C mRNA (PMID 35301059)
- [Cadmium Chloride results in increased abundance of Cadmium] which results in decreased expression of JMY mRNA (PMID 35301059)
- Acetylcysteine inhibits the reaction [Cadmium Chloride results in increased expression of JUN] (PMID 9043100)
- Buthionine Sulfoximine inhibits the reaction [Cadmium Chloride results in increased expression of JUN mRNA] (PMID 11341981)
- [Cadmium Chloride co-treated with deoxynivalenol] results in increased expression of JUN mRNA (PMID 33309878)
- Cadmium Chloride promotes the reaction [JUN protein binds to MYC promoter] (PMID 20219890)
- [Cadmium Chloride results in increased abundance of Cadmium] which results in increased expression of JUN mRNA (PMID 35301059)
- Cadmium Chloride results in increased phosphorylation of and results in increased expression of JUN protein (PMID 18021293)
- Fulvestrant inhibits the reaction [Cadmium Chloride results in increased expression of JUN mRNA] (PMID 17125913, 30682495)
- JUN mutant form inhibits the reaction [Cadmium Chloride results in increased expression of MYC mRNA] (PMID 20219890)
- JUN mutant form inhibits the reaction [Cadmium Chloride results in increased expression of MYC protein] (PMID 20219890)
- MAPK8 protein promotes the reaction [Cadmium Chloride results in increased phosphorylation of JUN protein] (PMID 25374377)
- [Cadmium Chloride co-treated with deoxynivalenol] results in increased expression of JUNB mRNA (PMID 33309878)
- [Cadmium Chloride results in increased abundance of Cadmium] which results in increased expression of JUNB mRNA (PMID 36602393)
- [sodium arsenite co-treated with Cadmium Chloride co-treated with chromic oxide co-treated with chromous chloride co-treated with lead acetate] results in increased expression of JUNB mRNA (PMID 12634122)
- [Cadmium Chloride co-treated with deoxynivalenol] results in increased expression of JUND mRNA (PMID 33309878)
- 2-bromopalmitate inhibits the reaction [[Cadmium Chloride results in increased abundance of Cadmium] which results in increased palmitoylation of JUP protein] (PMID 38195004)
- [Cadmium Chloride results in increased abundance of Cadmium] which results in increased palmitoylation of JUP protein (PMID 38195004)
- [Cadmium Chloride results in increased abundance of Cadmium] which results in decreased expression of KANSL1 mRNA (PMID 35301059)
- [Cadmium Chloride results in increased abundance of Cadmium] which results in decreased expression of KANSL3 mRNA (PMID 35301059)
- [Cadmium Chloride results in increased abundance of Cadmium] which results in increased expression of KBTBD6 mRNA (PMID 35301059)
- [Cadmium Chloride results in increased abundance of Cadmium] which results in increased expression of KCNAB1 mRNA (PMID 35301059)
- [Cadmium Chloride results in increased abundance of Cadmium] which results in decreased expression of KCNIP3 mRNA (PMID 35301059)
- 2-bromopalmitate inhibits the reaction [[Cadmium Chloride results in increased abundance of Cadmium] which results in increased palmitoylation of KCNMA1 protein] (PMID 38195004)
- [Cadmium Chloride results in increased abundance of Cadmium] which results in increased palmitoylation of KCNMA1 protein (PMID 38195004)
- [Cadmium Chloride results in increased abundance of Cadmium] which results in increased expression of KCNMB3 mRNA (PMID 35301059)
- [Cadmium Chloride results in increased abundance of Cadmium] which results in decreased expression of KCNQ5 mRNA (PMID 35301059)
- [Cadmium Chloride results in increased abundance of Cadmium] which results in decreased expression of KCTD1 mRNA (PMID 35301059)
- [Cadmium Chloride results in increased abundance of Cadmium] which results in decreased expression of KCTD21 mRNA (PMID 35301059)
- [Cadmium Chloride results in increased abundance of Cadmium] which results in decreased expression of KCTD7 mRNA (PMID 35301059)
- [Cadmium Chloride results in increased abundance of Cadmium] which results in increased expression of KDM5A mRNA (PMID 35301059)
- [Cadmium Chloride results in increased abundance of Cadmium] which results in decreased expression of KDM6B mRNA (PMID 35301059)
- 2-bromopalmitate inhibits the reaction [[Cadmium Chloride results in increased abundance of Cadmium] which results in increased palmitoylation of KIAA1217 protein] (PMID 38195004)
- [Cadmium Chloride results in increased abundance of Cadmium] which results in decreased expression of KIAA1217 mRNA (PMID 35301059)
- [Cadmium Chloride results in increased abundance of Cadmium] which results in increased palmitoylation of KIAA1217 protein (PMID 38195004)
- [Cadmium Chloride results in increased abundance of Cadmium] which results in decreased expression of KIAA1549L mRNA (PMID 35301059)
- 2-bromopalmitate inhibits the reaction [[Cadmium Chloride results in increased abundance of Cadmium] which results in increased palmitoylation of KIAA2013 protein] (PMID 38195004)
- [Cadmium Chloride results in increased abundance of Cadmium] which results in increased palmitoylation of KIAA2013 protein (PMID 38195004)
- 2-bromopalmitate inhibits the reaction [[Cadmium Chloride results in increased abundance of Cadmium] which results in increased palmitoylation of KIDINS220 protein] (PMID 38195004)
- [Cadmium Chloride results in increased abundance of Cadmium] which results in increased palmitoylation of KIDINS220 protein (PMID 38195004)
- [Cadmium Chloride results in increased abundance of Cadmium] which results in decreased expression of KIF15 mRNA (PMID 31738976, 35301059)
- [Cadmium Chloride results in increased abundance of Cadmium] which results in increased expression of KIF18A mRNA (PMID 35301059)
- [Cadmium Chloride results in increased abundance of Cadmium] which results in increased expression of KIF1B mRNA (PMID 35301059)
- [Cadmium Chloride results in increased abundance of Cadmium] which results in increased expression of KIF21A mRNA (PMID 35301059)
- Cadmium Chloride inhibits the reaction [KIF5A protein results in increased hydrolysis of Adenosine Triphosphate] (PMID 24239783)
- Egtazic Acid inhibits the reaction [Cadmium Chloride inhibits the reaction [KIF5A protein results in increased hydrolysis of Adenosine Triphosphate]] (PMID 24239783)
- Egtazic Acid inhibits the reaction [Cadmium Chloride results in decreased activity of KIF5A protein] (PMID 24239783)
- [Cadmium Chloride results in increased abundance of Cadmium] which results in increased expression of KIR2DS5 mRNA (PMID 35301059)
- [Cadmium Chloride results in increased abundance of Cadmium] which results in decreased expression of KIRREL3 mRNA (PMID 35301059)
- [Cadmium Chloride results in increased abundance of Cadmium] which results in decreased expression of KIT mRNA (PMID 29741670)
- Acetylcysteine inhibits the reaction [Cadmium Chloride results in increased secretion of KITLG protein] (PMID 26138014)
- [Cadmium Chloride results in increased abundance of Cadmium] which results in decreased expression of KLF1 mRNA (PMID 35301059)
- [Cadmium Chloride results in increased abundance of Cadmium] which results in decreased expression of KLF7 mRNA (PMID 35301059)
- [Cadmium Chloride results in increased abundance of Cadmium] which results in increased expression of KLHDC2 mRNA (PMID 35301059)
- [Cadmium Chloride results in increased abundance of Cadmium] which results in increased expression of KLHDC8A mRNA (PMID 35301059)
- [Cadmium Chloride results in increased abundance of Cadmium] which results in increased expression of KLHDC8B mRNA (PMID 35301059)
- [Cadmium Chloride results in increased abundance of Cadmium] which results in increased expression of KLHL12 mRNA (PMID 35301059)
- [Cadmium Chloride results in increased abundance of Cadmium] which results in increased expression of KLHL15 mRNA (PMID 35301059)
- [Cadmium Chloride results in increased abundance of Cadmium] which results in increased expression of KLHL23 mRNA (PMID 35301059)
- [Cadmium Chloride results in increased abundance of Cadmium] which results in increased expression of KLHL24 mRNA (PMID 35301059)
- [Cadmium Chloride results in increased abundance of Cadmium] which results in increased expression of KLHL9 mRNA (PMID 35301059)
- [Cadmium Chloride results in increased abundance of Cadmium] which results in decreased expression of KLK13 mRNA (PMID 35301059)
- SENP1 mutant form inhibits the reaction [Cadmium Chloride results in increased expression of KLK3 mRNA] (PMID 25014244)
- SENP1 mutant form inhibits the reaction [Cadmium Chloride results in increased expression of KLK3 protein] (PMID 25014244)
- [Cadmium Chloride results in increased abundance of Cadmium] which results in decreased expression of KLK9 mRNA (PMID 35301059)
- [Cadmium Chloride results in increased abundance of Cadmium] which results in decreased expression of KMT2A mRNA (PMID 35301059)
- [Cadmium Chloride results in increased abundance of Cadmium] which results in decreased expression of KNDC1 mRNA (PMID 35301059)
- 2-bromopalmitate inhibits the reaction [[Cadmium Chloride results in increased abundance of Cadmium] which results in increased palmitoylation of KNTC1 protein] (PMID 38195004)
- [Cadmium Chloride results in increased abundance of Cadmium] which results in increased palmitoylation of KNTC1 protein (PMID 38195004)
- [Cadmium Chloride results in increased abundance of Cadmium] which results in increased expression of KPNA5 mRNA (PMID 35301059)
- 2-bromopalmitate inhibits the reaction [[Cadmium Chloride results in increased abundance of Cadmium] which results in increased palmitoylation of KPNA6 protein] (PMID 38195004)
- [Cadmium Chloride results in increased abundance of Cadmium] which results in increased palmitoylation of KPNA6 protein (PMID 38195004)
- [Cadmium Chloride results in increased abundance of Cadmium] which results in increased expression of KRABD1 mRNA (PMID 35301059)
- KRAS protein inhibits the reaction [Cadmium Chloride results in decreased expression of MIR155 mRNA] (PMID 27510461)
- KRAS protein inhibits the reaction [Cadmium Chloride results in decreased expression of MIR205 mRNA] (PMID 27510461)
- KRAS protein inhibits the reaction [Cadmium Chloride results in increased expression of MIR134 mRNA] (PMID 27510461)
- KRAS protein promotes the reaction [Cadmium Chloride results in increased expression of MAPK1 protein modified form] (PMID 27510461)
- KRAS protein promotes the reaction [Cadmium Chloride results in increased expression of MAPK3 protein modified form] (PMID 27510461)
- KRAS protein promotes the reaction [Cadmium Chloride results in increased secretion of MMP2 protein] (PMID 27510461)
- 2-bromopalmitate inhibits the reaction [[Cadmium Chloride results in increased abundance of Cadmium] which results in increased palmitoylation of KRT1 protein] (PMID 38195004)
- [Cadmium Chloride results in increased abundance of Cadmium] which results in increased palmitoylation of KRT1 protein (PMID 38195004)
- [Cadmium Chloride results in increased abundance of Cadmium] which results in increased expression of KRT16 mRNA (PMID 29741670)
- [Cadmium Chloride results in increased abundance of Cadmium] which results in decreased expression of KRT28 mRNA (PMID 35301059)
- 2-bromopalmitate inhibits the reaction [[Cadmium Chloride results in increased abundance of Cadmium] which results in increased palmitoylation of KRT31 protein] (PMID 38195004)
- [Cadmium Chloride results in increased abundance of Cadmium] which results in increased palmitoylation of KRT31 protein (PMID 38195004)
- [Cadmium Chloride results in increased abundance of Cadmium] which results in decreased expression of KRT34 mRNA (PMID 35301059)
- [Cadmium Chloride results in increased abundance of Cadmium] which results in decreased expression of KRT4 mRNA (PMID 35301059)
- [Cadmium Chloride results in increased abundance of Cadmium] which results in increased expression of KRT5 mRNA (PMID 29741670)
- [Cadmium Chloride results in increased abundance of Cadmium] which results in decreased expression of KRT7 protein (PMID 33040242)
- [Cadmium Chloride results in increased abundance of Cadmium] which results in increased expression of KRT7 mRNA (PMID 36602393)
- Cadmium Chloride results in increased expression of and results in increased methylation of KRT7 mRNA (PMID 33830842)
- [Cadmium Chloride results in increased abundance of Cadmium] which results in decreased expression of KRT76 mRNA (PMID 35301059)
- [Cadmium Chloride results in increased abundance of Cadmium] which results in increased expression of KRT7-AS mRNA (PMID 36602393)
- 2-bromopalmitate inhibits the reaction [[Cadmium Chloride results in increased abundance of Cadmium] which results in increased palmitoylation of KRT83 protein] (PMID 38195004)
- [Cadmium Chloride results in increased abundance of Cadmium] which results in increased palmitoylation of KRT83 protein (PMID 38195004)
- 2-bromopalmitate inhibits the reaction [[Cadmium Chloride results in increased abundance of Cadmium] which results in increased palmitoylation of KRT9 protein] (PMID 38195004)
- [Cadmium Chloride results in increased abundance of Cadmium] which results in increased palmitoylation of KRT9 protein (PMID 38195004)
- [Cadmium Chloride results in increased abundance of Cadmium] which results in decreased expression of KRTAP10-10 mRNA (PMID 35301059)
- [Cadmium Chloride results in increased abundance of Cadmium] which results in decreased expression of KRTAP10-11 mRNA (PMID 35301059)
- [Cadmium Chloride results in increased abundance of Cadmium] which results in decreased expression of KRTAP1-1 mRNA (PMID 35301059)
- [Cadmium Chloride results in increased abundance of Cadmium] which results in decreased expression of KRTAP12-1 mRNA (PMID 35301059)
- [Cadmium Chloride results in increased abundance of Cadmium] which results in decreased expression of KRTAP12-2 mRNA (PMID 35301059)
- [Cadmium Chloride results in increased abundance of Cadmium] which results in decreased expression of KRTAP1-3 mRNA (PMID 35301059)
- [Cadmium Chloride results in increased abundance of Cadmium] which results in decreased expression of KRTAP20-1 mRNA (PMID 35301059)
- [Cadmium Chloride results in increased abundance of Cadmium] which results in decreased expression of KRTAP21-3 mRNA (PMID 35301059)
- [Cadmium Chloride results in increased abundance of Cadmium] which results in increased expression of KRTAP2-2 mRNA (PMID 36602393)
- [Cadmium Chloride results in increased abundance of Cadmium] which results in decreased expression of KRTAP2-3 mRNA (PMID 35301059)
- [Cadmium Chloride results in increased abundance of Cadmium] which results in increased expression of KRTAP2-3 mRNA (PMID 36602393)
- [Cadmium Chloride results in increased abundance of Cadmium] which results in decreased expression of KRTAP2-4 mRNA (PMID 35301059)
- [Cadmium Chloride results in increased abundance of Cadmium] which results in decreased expression of KRTAP3-3 mRNA (PMID 35301059)
- [Cadmium Chloride results in increased abundance of Cadmium] which results in decreased expression of KRTAP4-6 mRNA (PMID 35301059)
- [Cadmium Chloride results in increased abundance of Cadmium] which results in decreased expression of KRTAP5-8 mRNA (PMID 35301059)
- [Cadmium Chloride results in increased abundance of Cadmium] which results in decreased expression of KRTAP6-3 mRNA (PMID 35301059)
- [Cadmium Chloride results in increased abundance of Cadmium] which results in decreased expression of KRTAP9-1 mRNA (PMID 35301059)
- [Cadmium Chloride results in increased abundance of Cadmium] which results in decreased expression of KRTAP9-6 mRNA (PMID 35301059)
- [Cadmium Chloride results in increased abundance of Cadmium] which results in decreased expression of KRTAP9-7 mRNA (PMID 35301059)
- [Cadmium Chloride results in increased abundance of Cadmium] which results in decreased expression of KRTCAP3 mRNA (PMID 35301059)
- [Cadmium Chloride results in increased abundance of Cadmium] which results in increased expression of L1CAM mRNA (PMID 31738976)
- [Cadmium Chloride results in increased abundance of Cadmium] which results in increased expression of L3MBTL2 mRNA (PMID 35301059)
- [Cadmium Chloride results in increased abundance of Cadmium] which results in increased expression of LACTB2 mRNA (PMID 35301059)
- 2-bromopalmitate inhibits the reaction [[Cadmium Chloride results in increased abundance of Cadmium] which results in increased palmitoylation of LAMB1 protein] (PMID 38195004)
- [Cadmium Chloride results in increased abundance of Cadmium] which results in increased palmitoylation of LAMB1 protein (PMID 38195004)
- 2-bromopalmitate inhibits the reaction [[Cadmium Chloride results in increased abundance of Cadmium] which results in increased palmitoylation of LAMB2 protein] (PMID 38195004)
- [Cadmium Chloride results in increased abundance of Cadmium] which results in increased palmitoylation of LAMB2 protein (PMID 38195004)
- [Cadmium Chloride results in increased abundance of Cadmium] which results in increased expression of LAMB3 mRNA (PMID 29741670)
- [Cadmium Chloride results in increased abundance of Cadmium] which results in decreased expression of LAMC2 mRNA (PMID 35301059)
- 2-bromopalmitate inhibits the reaction [[Cadmium Chloride results in increased abundance of Cadmium] which results in increased palmitoylation of LAMP1 protein] (PMID 38195004)
- Acetylcysteine inhibits the reaction [[Cadmium Chloride results in increased abundance of Cadmium] which results in increased expression of LAMP1 mRNA] (PMID 31319114)
- [Cadmium Chloride results in increased abundance of Cadmium] which results in increased expression of LAMP1 mRNA (PMID 31319114)
- [Cadmium Chloride results in increased abundance of Cadmium] which results in increased palmitoylation of LAMP1 protein (PMID 38195004)
- NUPR1 protein affects the reaction [[Cadmium Chloride results in increased abundance of Cadmium] which results in increased expression of LAMP1 mRNA] (PMID 31319114)
- 2-bromopalmitate inhibits the reaction [[Cadmium Chloride results in increased abundance of Cadmium] which results in increased palmitoylation of LAMP2 protein] (PMID 38195004)
- [Cadmium Chloride results in increased abundance of Cadmium] which results in increased palmitoylation of LAMP2 protein (PMID 38195004)
- [Cadmium Chloride results in increased abundance of Cadmium] which results in increased expression of LAMTOR3 mRNA (PMID 35301059)
- [Cadmium Chloride results in increased abundance of Cadmium] which results in increased expression of LAMTOR5 mRNA (PMID 35301059)
- [Cadmium Chloride results in increased abundance of Cadmium] which results in increased expression of LANCL1 mRNA (PMID 35301059)
- [Cadmium Chloride results in increased abundance of Cadmium] which results in increased expression of LAP3 mRNA (PMID 35301059)
- [Cadmium Chloride results in increased abundance of Cadmium] which results in increased expression of LAP3 protein (PMID 33040242)
- 2-bromopalmitate inhibits the reaction [[Cadmium Chloride results in increased abundance of Cadmium] which results in increased palmitoylation of LARS1 protein] (PMID 38195004)
- [Cadmium Chloride results in increased abundance of Cadmium] which results in increased palmitoylation of LARS1 protein (PMID 38195004)
- [Cadmium Chloride results in increased abundance of Cadmium] which results in increased expression of LARS2 mRNA (PMID 35301059)
- [Cadmium Chloride results in increased abundance of Cadmium] which results in decreased expression of LAT2 mRNA (PMID 35301059)
- Cadmium Chloride results in decreased activity of and results in decreased phosphorylation of LATS1 protein (PMID 35027733)
- [Cadmium Chloride results in decreased activity of LATS1 protein] which results in decreased phosphorylation of MTF1 protein (PMID 35027733)
- [Cadmium Chloride results in decreased activity of LATS1 protein] which results in decreased phosphorylation of YAP1 protein (PMID 35027733)
- [Cadmium Chloride results in increased abundance of Cadmium] which results in decreased expression of LATS1 mRNA (PMID 35301059)
- 2-bromopalmitate inhibits the reaction [[Cadmium Chloride results in increased abundance of Cadmium] which results in increased palmitoylation of LBR protein] (PMID 38195004)
- [Cadmium Chloride results in increased abundance of Cadmium] which results in increased palmitoylation of LBR protein (PMID 38195004)
- [Cadmium Chloride results in increased abundance of Cadmium] which results in decreased expression of LCAT mRNA (PMID 35301059)
- [Cadmium Chloride results in increased abundance of Cadmium] which results in decreased expression of LCE1C mRNA (PMID 35301059)
- [Cadmium Chloride results in increased abundance of Cadmium] which results in decreased expression of LCE1D mRNA (PMID 35301059)
- [Cadmium Chloride results in increased abundance of Cadmium] which results in decreased expression of LCE1E mRNA (PMID 35301059)
- [Cadmium Chloride results in increased abundance of Cadmium] which results in decreased expression of LCE2B mRNA (PMID 35301059)
- [Cadmium Chloride results in increased abundance of Cadmium] which results in increased expression of LCN2 mRNA (PMID 29741670)
- [Cadmium Chloride results in increased abundance of Cadmium] which results in decreased expression of LCT mRNA (PMID 35301059)
- [Cadmium Chloride results in increased abundance of Cadmium] which results in decreased expression of LDB1 mRNA (PMID 35301059)
- [Cadmium Chloride results in increased abundance of Cadmium] which results in decreased expression of LDB2 mRNA (PMID 35301059)
- [Cadmium Chloride results in increased abundance of Cadmium] which results in decreased expression of LDB3 mRNA (PMID 35301059)
- 3-methyladenine inhibits the reaction [[Cadmium Chloride results in increased abundance of Cadmium] which results in increased expression of LDHA protein] (PMID 34481905, 36336208)
- AZD3965 inhibits the reaction [[Cadmium Chloride results in increased abundance of Cadmium] which results in increased expression of LDHA protein] (PMID 36336208)
- [Cadmium Chloride results in increased abundance of Cadmium] promotes the reaction [Palmitic Acid results in increased expression of LDHA mRNA] (PMID 39296152)
- [[Cadmium Chloride results in increased abundance of Cadmium] which co-treated with Palmitic Acid] results in increased expression of LDHA protein (PMID 39296152)
- [Cadmium Chloride results in increased abundance of Cadmium] which results in increased expression of LDHA protein (PMID 33040242, 34481905, 36336208)
- Carbonyl Cyanide m-Chlorophenyl Hydrazone inhibits the reaction [[Cadmium Chloride results in increased abundance of Cadmium] which results in increased expression of LDHA protein] (PMID 34481905)
- Sirolimus inhibits the reaction [[Cadmium Chloride results in increased abundance of Cadmium] which results in increased expression of LDHA protein] (PMID 36336208)
- [Cadmium Chloride results in increased abundance of Cadmium] which results in increased expression of LDHD mRNA (PMID 35301059)
- [Cadmium Chloride results in increased abundance of Cadmium] which results in decreased expression of LDLRAD3 mRNA (PMID 35301059)
- [Cadmium Chloride results in increased abundance of Cadmium] which results in decreased expression of LDOC1 mRNA (PMID 35301059)
- [Cadmium Chloride results in increased abundance of Cadmium] which results in decreased expression of LEF1 mRNA (PMID 35301059)
- [Cadmium Chloride results in increased abundance of Cadmium] which results in decreased expression of LEF1 protein (PMID 32522577)
- [Cadmium Chloride results in increased abundance of Cadmium] which results in increased expression of LEP mRNA (PMID 35301059)
- [Cadmium Chloride results in increased abundance of Cadmium] which results in decreased expression of LEPROTL1 mRNA (PMID 35301059)
- [Cadmium Chloride results in increased abundance of Cadmium] which results in increased expression of LETM1 mRNA (PMID 35301059)
- [Cadmium Chloride results in increased abundance of Cadmium] inhibits the reaction [Colforsin results in increased expression of LGALS13 mRNA] (PMID 35908931)
- [Cadmium Chloride results in increased abundance of Cadmium] which results in decreased expression of LGI1 mRNA (PMID 35301059)
- [Cadmium Chloride results in increased abundance of Cadmium] which results in increased expression of LGR4 mRNA (PMID 35301059)
- 2-bromopalmitate inhibits the reaction [[Cadmium Chloride results in increased abundance of Cadmium] which results in increased palmitoylation of LHFPL2 protein] (PMID 38195004)
- [Cadmium Chloride results in increased abundance of Cadmium] which results in increased palmitoylation of LHFPL2 protein (PMID 38195004)
- [Cadmium Chloride results in increased abundance of Cadmium] which results in decreased expression of LHFPL4 mRNA (PMID 35301059)
- [Cadmium Chloride results in increased abundance of Cadmium] which results in decreased expression of LHFPL6 mRNA (PMID 35301059)
- [Cadmium Chloride results in increased abundance of Cadmium] which results in decreased expression of LHPP mRNA (PMID 35301059)
- [Cadmium Chloride results in increased abundance of Cadmium] which results in increased expression of LIFR mRNA (PMID 35301059)
- [Cadmium Chloride results in increased abundance of Cadmium] which affects the expression of LIG3 mRNA (PMID 31390735)
- [Cadmium Chloride results in increased abundance of Cadmium] which results in increased expression of LIG3 protein (PMID 31390735)
- [Cadmium Chloride results in increased abundance of Cadmium] which results in decreased expression of LILRA1 mRNA (PMID 35301059)
- [Cadmium Chloride results in increased abundance of Cadmium] which results in decreased expression of LILRA6 mRNA (PMID 35301059)
- [Cadmium Chloride results in increased abundance of Cadmium] which results in decreased expression of LILRB2 mRNA (PMID 35301059)
- [Cadmium Chloride results in increased abundance of Cadmium] which results in decreased expression of LILRB4 mRNA (PMID 35301059)
- [Cadmium Chloride results in increased abundance of Cadmium] which results in decreased expression of LIMS2 mRNA (PMID 35301059)
- [Cadmium Chloride results in increased abundance of Cadmium] which results in decreased expression of LINC00243 mRNA (PMID 35301059)
- [Cadmium Chloride results in increased abundance of Cadmium] which results in increased expression of LINC00273 mRNA (PMID 35301059)
- [Cadmium Chloride results in increased abundance of Cadmium] which results in increased expression of LINC00892 mRNA (PMID 31738976)
- [Cadmium Chloride results in increased abundance of Cadmium] which results in increased expression of LINC00942 mRNA (PMID 31738976)
- [Cadmium Chloride results in increased abundance of Cadmium] which results in increased expression of LINC01235 mRNA (PMID 29741670)
- [Cadmium Chloride results in increased abundance of Cadmium] which results in decreased expression of LINC01276 mRNA (PMID 35301059)
- [Cadmium Chloride results in increased abundance of Cadmium] which results in increased expression of LINC01429 mRNA (PMID 35301059)
- [Cadmium Chloride results in increased abundance of Cadmium] which results in increased expression of LINC01583 mRNA (PMID 36602393)
- [Cadmium Chloride results in increased abundance of Cadmium] which results in decreased expression of LINC01587 mRNA (PMID 35301059)
- [Cadmium Chloride results in increased abundance of Cadmium] which results in decreased expression of LINC02436 mRNA (PMID 35301059)
- [Cadmium Chloride results in increased abundance of Cadmium] which results in decreased expression of LINC02912 mRNA (PMID 35301059)
- [Cadmium Chloride results in increased abundance of Cadmium] which results in decreased expression of LINGO2 mRNA (PMID 35301059)
- [Cadmium Chloride results in increased abundance of Cadmium] which results in decreased expression of LINGO3 mRNA (PMID 35301059)
- [Cadmium Chloride results in increased abundance of Cadmium] which results in decreased expression of LIPI mRNA (PMID 35301059)
